Relations of Homo sapiens LINC01127 in Comparative Toxicogenomics Database, through Pathway Commons

LINC01127 is affected by S-(1,2-dichlorovinyl)-L-cysteine [PMID 35811015]; lipopolysaccharide [PMID 35811015].